Pathway: glycolysis
Organism: Streptococcus pneumoniae (strain Hungary19A-6)

Class: Carbohydrate degradation

Sub-pathway: D-glyceraldehyde 3-phosphate and glycerone phosphate from D-glucose
Step 2 of 4: Glucose-6-phosphate isomerase, gene pgi (SPH_2257), UniProt B1I9D8, EC 5.3.1.9
  alpha-D-glucose 6-phosphate = beta-D-fructose 6-phosphate [RHEA:11816]
  Location: Cytoplasm
  Evidence for the pathway: by sequence model
Step 3 of 4: ATP-dependent 6-phosphofructokinase, gene pfkA (SPH_1003), UniProt B1IB66, EC 2.7.1.11
  beta-D-fructose 6-phosphate + ATP = beta-D-fructose 1,6-bisphosphate + ADP + H(+) [RHEA:16109]
  Cofactors: Mg(2+)
  Regulation: Allosterically activated by ADP and other diphosphonucleosides, and allosterically inhibited by phosphoenolpyruvate.
  Location: Cytoplasm
  Evidence for the pathway: by sequence model

Sub-pathway: D-glyceraldehyde 3-phosphate from glycerone phosphate
Step 1 of 1: Triosephosphate isomerase, gene tpiA (SPH_1688), UniProt B1ICZ4, EC 5.3.1.1
  D-glyceraldehyde 3-phosphate = dihydroxyacetone phosphate [RHEA:18585]
  Location: Cytoplasm
  Evidence for the pathway: by sequence model

Sub-pathway: pyruvate from D-glyceraldehyde 3-phosphate
Step 2 of 5: Phosphoglycerate kinase, gene pgk (SPH_0608), UniProt B1IA36, EC 2.7.2.3
  (2R)-3-phosphoglycerate + ATP = (2R)-3-phospho-glyceroyl phosphate + ADP [RHEA:14801]
  Location: Cytoplasm
  Evidence for the pathway: by sequence model
Step 3 of 5: 2,3-bisphosphoglycerate-dependent phosphoglycerate mutase, gene gpmA (SPH_1765), UniProt B1I720, EC 5.4.2.11
  (2R)-2-phosphoglycerate = (2R)-3-phosphoglycerate [RHEA:15901]
  Evidence for the pathway: by sequence model
Step 4 of 5: Enolase, gene eno (SPH_1222), UniProt B1IBR3, EC 4.2.1.11
  (2R)-2-phosphoglycerate = phosphoenolpyruvate + H2O [RHEA:10164]
  Cofactors: Mg(2+)
  Location: Cytoplasm. Secreted. Cell surface
  Function: Catalyzes the reversible conversion of 2-phosphoglycerate (2-PG) into phosphoenolpyruvate (PEP). It is essential for the degradation of carbohydrates via glycolysis.
  Evidence for the pathway: by sequence model
